Causal activity model. Organism: Homo sapiens.

1. protein serine/threonine kinase activity, enabled by TBK1 [direct assay: PMID 25636800]
   input: STING1 [PMID 25636800]
   occurs in: cytosol [PMID 21813773]
   part of: activation of innate immune response [PMID 25636800]
   directly positively regulates (+) step 2 (STING1 signaling adaptor activity) [direct assay: PMID 25636800]
2. signaling adaptor activity, enabled by STING1 [direct assay: PMID 25636800]
   input: IRF3 [PMID 25636800]; TBK1 [PMID 25636800]
   occurs in: endoplasmic reticulum-Golgi intermediate compartment membrane [PMID 32690950]
   part of: antibacterial innate immune response [PMID 21813773, PMID 21947006]
   small-molecule activator (+): c-di-GMP(2-)
   directly positively regulates (+) step 3 (TBK1 protein serine/threonine kinase activity) [direct assay: PMID 25636800]
3. protein serine/threonine kinase activity, enabled by TBK1 [direct assay: PMID 25636800]
   input: IRF3 [PMID 25636800]
   occurs in: cytosol [PMID 21813773]
   part of: positive regulation of type I interferon production [PMID 25636800]

Gene products: IRF3, STING1, TBK1

Model: STING1 is activated by c-di-GMP, a second messenger produced by bacteria, activating the antibacterial innate immune response (Human)